Text mining of the figure suggests these Homo sapiens genes: BAX, BID, BAD

Caption: Schematic diagram showing differences in the thyroid cancer cell lines sensitive or resistant to apoptosis. (a) Lexatumumab induced dramatic apoptosis results in sensitive cell lines (TPC-1, HTh-7 and BCPAP) through activation of both intrinsic and extrinsic pathways. (b) 8505c cells show complete resistance to lexatumumab-induced apoptosis, but effective apoptosis can be triggered by removing the ‘block' to apoptosis by using addition of PLX4720 and LY294002, through re-activation of the intrinsic mitochondrial pathway
Paper: Blocks to thyroid cancer cell apoptosis can be overcome by inhibition of the MAPK and PI3K/AKT pathways. V Gunda, et al. Cell Death Dis. 2014 Mar;5(3):e1104. PMC3973207, F8
Pathway figure: Schematic diagram showing differences in the thyroid cancer cell lines sensitive or resistant to apoptosis
